Phosphopentomutase (gene DEOB, UniProt C0M7X5, HMDBP12278); also called Phosphodeoxyribomutase

Organism: Streptococcus equi subsp. equi 4047
EC: 5.4.2.7
Specific function: Phosphotransfer between the C1 and C5 carbon atoms of pentose.
Domains: Metalloenzyme (PF01676)

Pathways:
5-phospho-alpha-D-ribose 1-diphosphate biosynthesis; pentose phosphate pathway; Purine metabolism (map00230)

Associated metabolites:
2-Deoxy-D-ribose

Gene Ontology:
Biological process: deoxyribonucleotide catabolic process; 5-phosphoribose 1-diphosphate biosynthetic process; cellular metabolic compound salvage
Cellular component: cytoplasm
Molecular function: magnesium ion binding; manganese ion binding; phosphopentomutase activity

References:
PMID 19325880